Organism: Chlamydia caviae (strain ATCC VR-813 / DSM 19441 / 03DC25 / GPIC) (Chlamydophila caviae)

Member: Bifunctional protein FolD, gene folD (CCA_00448), UniProt Q823G2, EC 1.5.1.5, 3.5.4.9
  (6R)-5,10-methylene-5,6,7,8-tetrahydrofolate + NADP(+) = (6R)-5,10-methenyltetrahydrofolate + NADPH [RHEA:22812]
  (6R)-5,10-methenyltetrahydrofolate + H2O = (6R)-10-formyltetrahydrofolate + H(+) [RHEA:23700]
  Evidence for the pathway: by sequence model
Member: Serine hydroxymethyltransferase, gene glyA (CCA_00224), UniProt Q824C8, EC 2.1.2.1
  (6R)-5,10-methylene-5,6,7,8-tetrahydrofolate + glycine + H2O = (6S)-5,6,7,8-tetrahydrofolate + L-serine [RHEA:15481]
  Cofactors: pyridoxal 5'-phosphate
  Location: Cytoplasm
  Function: Catalyzes the reversible interconversion of serine and glycine with tetrahydrofolate (THF) serving as the one-carbon carrier. This reaction serves as the major source of one-carbon groups required for the biosynthesis of purines, thymidylate, methionine, and other important biomolecules. Also exhibits THF-independent aldolase activity toward beta-hydroxyamino acids, producing glycine and aldehydes, via a retro-aldol mechanism.
  Evidence for the pathway: by sequence model

Pathway: tetrahydrofolate interconversion (one-carbon metabolism) in Chlamydia caviae (strain ATCC VR-813 / DSM 19441 / 03DC25 / GPIC) (Chlamydophila caviae).
